ethanol degradation II

Organisms with evidence: Glycine max, Populus trichocarpa, Zea mays, Arabidopsis thaliana
Source: PlantCyc 17.0

Identifier: PWY66-21
Pathway class: Ethanol Degradation
References: PMID 3778423, 19850038, 16652975, 22165294, 7907845, 16666209, 16665586, 12231807, 16656475

Summary:
Trees, unlike herbaceous and lower plants, seem to have constitutively high levels of alcohol dehydrogenase activity in their leaves. Ethanol, the substrate for this enzyme, has been detected in the xylem sap of poplar [PMID 16666209], and ethanol levels in the transpiration stream may rise after fermentation occurs in flooded roots. Trees may use alcohol dehydrogenase-dependent oxidative ethanol degradation to recover the carbon and energy that are invested in ethanol production [PMID 12231807]. There is good evidence for the existence of this pathway in poplar. First of all, when radiolabeled ethanol is applied to exised leaves, labeled acetate is produced [PMID 12231807]. This could be achieved using alcohol dehydrogenase (depicted in this pathway) or catalase as shown in ethanol degradation IV. Alcohol dehydrogenase activity can be detected in poplar leaves, stems, and roots [PMID 16665586, 16666209], indicating that this version of the pathway is likely to exist. In humans, this ethanol degradation pathway begins with conversion of ethanol to acetaldehyde by cytosolic alcohol dehydrogenase. The resulting acetaldehyde passes into the mitochondrial compartment where it is converted to acetate (by mitochondrial aldehyde dehydrogenase).. Plants have both cytosolic and mitochondrial aldehyde dehydrogenases [PMID 16656475] and it is not clear what subcellular movements of intermediate compounds occur in poplar. Experimental support for the last step in this pathway has also been obtained. Labeled TCA cycle intermediates can be identified during ethanol feeding experiments, which is consistent with the labeled acetate being converted to acetyl-CoA and then fed into primary metabolism [PMID 12231807]. Four distinct human ethanol degradation pathways have been described - three oxidative pathways and one nonoxidative pathway (see MetaCyc). The exact set of ethanol degradation mechanisms present in poplar trees have not yet been determined.

Steps:
1. ethanol + NAD+ <=> acetaldehyde + NADH + H+ (EC 1.1.1.1; ALCOHOL-DEHYDROG-RXN)
   enzyme: alcohol dehydrogenase [Arabidopsis thaliana], encoded by ADH (AT1G77120); evidence: PMID 2277648
   enzyme: alcohol dehydrogenase [Pisum sativum], encoded by adh; evidence: PMID 3309331. Note: A cDNA clone was isolated from anaerobically treated pisum sativum cv greenfest cells. The cDNA encoded a gene that was homologous with maize adh1 and adh2. A fusion product of a short stretch of the promoter with a reporter gene was introduced by electroporation into nicotiana plumbaginifolia. Incubation of the transfected protoplasts under anaerobic conditions resulted in increase of transient expression of the gene.
   enzyme: alcohol dehydrogenase [Zea mays], encoded by ADH1; evidence: PMID 16593188, 6328449. Note: A cDNA clone was isolated from anaerobically treated roots of maize seedlings. The cDNA encoded one of two alcohol dehydrogenase (ADH1) from the maize genome sequence. Maize ADH1 amino acid sequence is 50% homologous to that of horse liver ADH but is only 20% homologous to yeast ADH.
   enzyme: alcohol dehydrogenase [Nicotiana tabacum], encoded by ADH2; evidence: PMID 15821883. Note: The Nicotiana tabacum ADH2 gene encodes a protein with dual activities: an UDP-glucose dehydrogenase and an alcohol dehydrogenase activity. The enzyme was both purified from 3 day-old xylogenic cultured tobacco cells and as a recombinant protein expressed in E.coli. The enzyme was shown to require NAD+ both in the presence of UDP-glucose and ethanol. The enzyme has a pI of 6.2.
   enzyme: alcohol dehydrogenase [Solanum tuberosum], encoded by ADH1; evidence: PMID 2102855. Note: A cDNA clone was isolated from solanum tuber tissues that were treated with stress such as arachidonic acid or anaerobiosis. The cDNA encoded a sequence which shared identity with alcohol dehydrogenase and the gene was named ADH1. When recombinantly expressed in E.coli and functionally characterized, its actvity as an adh was confirmed. The transcripts accumulated in stressed tissues like the stem and leaves.
   enzyme: alcohol dehydrogenase [Chlamydomonas reinhardtii], encoded by ADH1 (Cre20.g758200.t1.1); located in chloroplast; evidence: PMID 17932292, 14756315. Note: ADH1 encodes a dual function alcohol dehydrogenase / acetaldehyde dehydrogenase. It appears to be active under anoxic conditions and participates in two different anaerobic ethanol production pathways in Chlamydomonas.
   enzyme: alcohol dehydrogenase [Glycine max], gene not recorded; inhibited by pyrazole. Note: The dimeric alcohol dehydrogenase (ADH) is involved in the conversion of aldehyde to ethanol. It is involved in the second step on conversion of pyruvate to ethanol, a conversion that provides NAD+ to maintain glycolysis under anaerobic conditions. In plants such as maize, tomato and barley, ADH synthesis is induced by anoxia during flooding. Soybean ADH was purified to homogeneity from soya embryos. A variety of substrates were tested: both n- and iso- C2 to C8 aliphatic alcohols were viable substrates (although the enzyme activity diminished with increased chain length after C5), small unsaturated alcohols such as allyl alcohol were also good substrates. The enzyme was not active with aromatic alcohols and methanol. The 2D gel analysis showed that the homogenous preparation of the enzyme in fact contained four isoforms of the 37kDa ADH monomers with distinct isoelectric points. This result corroborates the observed unusual biphasic kinetics of the ADH preparation for NAD+ (Kms of 9 and 71 μM).
2. acetaldehyde + H2O + NAD+ => acetate + NADH + 2 H+ (EC 1.2.1.3; RXN66-3)
   enzyme: acetaldehyde dehydrogenase [Arabidopsis thaliana], encoded by AT3G48000; evidence: PMID 19320993. Note: This enzyme is predicted to act as the primary acetaldehyde dehydrogenase required for oxidative ethanol degradation in Arabidopsis plants. Mutations in this enzyme reduce the incorporation of radio- labeled ethanol into lipids, suggesting that the "pyruvate dehydrogenase bypass" is disrupted by the loss of this gene's activity.
3. coenzyme A + acetate + ATP <=> acetyl-CoA + pyrophosphate + AMP (EC 6.2.1.1; ACETATE--COA-LIGASE-RXN)
   enzyme: acetate-CoA ligase [Arabidopsis thaliana], encoded by AT3G16910
   enzyme: acetate-CoA ligase [Arabidopsis thaliana], encoded by AT5G36880; located in plastid; evidence: PMID 10859180, 18552233. Note: This enzyme plays a role in converting acetate to acetyl-coA in the plastids. It does not appear to be a major contributor to fatty acid biosynthesis based on mutant phenotypes. The enzyme seems to act as a monomer and may play an important role in preventing the toxic accumulation of fermentation products including acetaldehyde, acetate, and ethanol. It participates in the pyruvate dehydrogenase bypass pathway.

Genes (7): ADH, adh, ADH1, ADH2, AT3G48000, AT3G16910, AT5G36880
